MNXR204037: reaction in the MetaNetX namespace

Reaction: 5-hydroxy-L-tryptophan (MNXM730546) [side 1] = 5-hydroxy-L-tryptophan (MNXM730546) [side 2]
Mass and charge balanced. Transport between compartments.

The same reaction in each source database:
- VMH 5HTRPtex: 5-hydroxy-L-tryptophan [extracellular] => 5-hydroxy-L-tryptophan [periplasm]
